Organism: Sulfurimonas denitrificans (strain ATCC 33889 / DSM 1251) (Thiomicrospira denitrificans (strain ATCC 33889 / DSM 1251))

Sub-pathway: L-histidine from 5-phospho-alpha-D-ribose 1-diphosphate
Step 1 of 9: ATP phosphoribosyltransferase, gene hisG (Suden_0889), UniProt Q30S64, EC 2.4.2.17
  1-(5-phospho-beta-D-ribosyl)-ATP + diphosphate = 5-phospho-alpha-D-ribose 1-diphosphate + ATP [RHEA:18473]
  Location: Cytoplasm
  Evidence for the pathway: by sequence model
Step 4 of 9: 1-(5-phosphoribosyl)-5-[(5-phosphoribosylamino)methylideneamino] imidazole-4-carboxamide isomerase, gene hisA (Suden_1673), UniProt Q30PY1, EC 5.3.1.16
  1-(5-phospho-beta-D-ribosyl)-5-[(5-phospho-beta-D-ribosylamino)methylideneamino]imidazole-4-carboxamide = 5-[(5-phospho-1-deoxy-D-ribulos-1-ylimino)methylamino]-1-(5-phospho-beta-D-ribosyl)imidazole-4-carboxamide [RHEA:15469]
  Location: Cytoplasm
  Evidence for the pathway: by sequence model
Step 5 of 9: Imidazole glycerol phosphate synthase subunit HisF, gene hisF (Suden_2091), UniProt Q30NR6, EC 4.3.2.10
  5-[(5-phospho-1-deoxy-D-ribulos-1-ylimino)methylamino]-1-(5-phospho-beta-D-ribosyl)imidazole-4-carboxamide + L-glutamine = D-erythro-1-(imidazol-4-yl)glycerol 3-phosphate + 5-amino-1-(5-phospho-beta-D-ribosyl)imidazole-4-carboxamide + L-glutamate + H(+) [RHEA:24793]
  Location: Cytoplasm
  Function: IGPS catalyzes the conversion of PRFAR and glutamine to IGP, AICAR and glutamate. The HisF subunit catalyzes the cyclization activity that produces IGP and AICAR from PRFAR using the ammonia provided by the HisH subunit.
  Evidence for the pathway: by sequence model
Step 5 of 9: Imidazole glycerol phosphate synthase subunit HisH, gene hisH (Suden_1674), UniProt Q30PY0, EC 4.3.2.10, 3.5.1.2
  5-[(5-phospho-1-deoxy-D-ribulos-1-ylimino)methylamino]-1-(5-phospho-beta-D-ribosyl)imidazole-4-carboxamide + L-glutamine = D-erythro-1-(imidazol-4-yl)glycerol 3-phosphate + 5-amino-1-(5-phospho-beta-D-ribosyl)imidazole-4-carboxamide + L-glutamate + H(+) [RHEA:24793]
  L-glutamine + H2O = L-glutamate + NH4(+) [RHEA:15889]
  Location: Cytoplasm
  Evidence for the pathway: by sequence model
Step 6 of 9: Imidazoleglycerol-phosphate dehydratase, gene hisB (Suden_1080), UniProt Q30RM3, EC 4.2.1.19
  D-erythro-1-(imidazol-4-yl)glycerol 3-phosphate = 3-(imidazol-4-yl)-2-oxopropyl phosphate + H2O [RHEA:11040]
  Location: Cytoplasm
  Evidence for the pathway: by sequence model
Step 7 of 9: Histidinol-phosphate aminotransferase, gene hisC (Suden_0471), UniProt Q30TC9, EC 2.6.1.9
  L-histidinol phosphate + 2-oxoglutarate = 3-(imidazol-4-yl)-2-oxopropyl phosphate + L-glutamate [RHEA:23744]
  Cofactors: pyridoxal 5'-phosphate
  Evidence for the pathway: by sequence model
Step 9 of 9: Histidinol dehydrogenase, gene hisD (Suden_0497), UniProt Q30TA4, EC 1.1.1.23
  L-histidinol + 2 NAD(+) + H2O = L-histidine + 2 NADH + 3 H(+) [RHEA:20641]
  Cofactors: Zn(2+)
  Function: Catalyzes the sequential NAD-dependent oxidations of L-histidinol to L-histidinaldehyde and then to L-histidine.
  Evidence for the pathway: by sequence model

Pathway: L-histidine biosynthesis (amino-acid biosynthesis) in Sulfurimonas denitrificans (strain ATCC 33889 / DSM 1251) (Thiomicrospira denitrificans (strain ATCC 33889 / DSM 1251)).
